Pathway: L-threonine degradation via propanoate pathway
Organism: Citrobacter koseri (strain ATCC BAA-895 / CDC 4225-83 / SGSC4696)

Class: Amino-acid degradation

Sub-pathway: propanoate from L-threonine
Step 4 of 4: Propionate kinase, gene tdcD (CKO_04515), UniProt A8AQ07, EC 2.7.2.15
  propanoate + ATP = propanoyl phosphate + ADP [RHEA:23148]
  Cofactors: Mg(2+)
  Evidence for the pathway: by sequence model
